Pyridoxine 5'-phosphate biosynthesis in Phocaeicola vulgatus (strain ATCC 8482 / DSM 1447 / JCM 5826 / CCUG 4940 / NBRC 14291 / NCTC 11154) (Bacteroides vulgatus)

Class: Cofactor biosynthesis

Sub-pathway: pyridoxine 5'-phosphate from D-erythrose 4-phosphate
Step 3 of 5: Phosphoserine aminotransferase, gene serC (BVU_3241), UniProt A6L5A6, EC 2.6.1.52
  O-phospho-L-serine + 2-oxoglutarate = 3-phosphooxypyruvate + L-glutamate [RHEA:14329]
  4-(phosphooxy)-L-threonine + 2-oxoglutarate = (R)-3-hydroxy-2-oxo-4-phosphooxybutanoate + L-glutamate [RHEA:16573]
  Cofactors: pyridoxal 5'-phosphate
  Location: Cytoplasm
  Function: Catalyzes the reversible conversion of 3-phosphohydroxypyruvate to phosphoserine and of 3-hydroxy-2-oxo-4-phosphonooxybutanoate to phosphohydroxythreonine.
  Evidence for the pathway: by sequence model
Step 5 of 5: Pyridoxine 5'-phosphate synthase, gene pdxJ (BVU_0477), UniProt A6KXM3, EC 2.6.99.2
  3-amino-2-oxopropyl phosphate + 1-deoxy-D-xylulose 5-phosphate = pyridoxine 5'-phosphate + phosphate + 2 H2O + H(+) [RHEA:15265]
  Location: Cytoplasm
  Function: Catalyzes the complicated ring closure reaction between the two acyclic compounds 1-deoxy-D-xylulose-5-phosphate (DXP) and 3-amino-2-oxopropyl phosphate (1-amino-acetone-3-phosphate or AAP) to form pyridoxine 5'-phosphate (PNP) and inorganic phosphate.
  Evidence for the pathway: by sequence model
